Mechanism of Nrf2 activation by DMF and MMF and its role in neuroprotection
Distinct Nrf2 Signaling Mechanisms of Fumaric Acid Esters and Their Role in Neuroprotection against 1-Methyl-4-Phenyl-1,2,3,6-Tetrahydropyridine-Induced Experimental Parkinson's-Like Disease. Manuj Ahuja, et al. J Neurosci. 2016 Jun 8;36(23):6332-6351. PMC4899530, F14

Mechanism of Nrf2 activation by DMF and MMF and its role in neuroprotection. DMF and MMF differentially activate the Nrf2/ARE pathway to modulate the antioxidant, anti-inflammatory, and mitochondrial biosynthetic machinery. 1, Under basal conditions, Nrf2 is sequestered in the cytoplasm through its binding to its cytoplasmic inhibitor Keap1, which promotes Nrf2 degradation via a ubiquitin proteasome pathway. 2, In the presence of electrophilic agents such as DMF and MMF, the cysteine residues on Keap1 are modified as a result of an alkylation or reduction process, which in turns prevents the ubiquitin-dependent proteasomal degradation of Nrf2. Both DMF and MMF in our study have been shown to possess strong alkylation properties toward thiol groups present on GSH; this characteristic might explain their ability to disrupt the Keap1–Nrf2 interaction by alkylating the cysteine residues on Keap1, leading to nuclear translocation of Nrf2. 3, 4, The Nrf2 pathway is kept in check normally by Bach1, which interacts with small Maf proteins in the nucleus and acts as a repressor of Nrf2-induced ARE-containing gene activation. Once inside the nucleus, Nrf2 binds to the ARE sites of the ARE-containing genes after the export of Bach1 from the nucleus to the cytoplasm. 5, After the export of Bach1 from the nucleus, Nrf2 complexes with small Maf proteins, induces ARE activation, and upregulates a battery of genes involved in antioxidant and anti-inflammatory responses. 6, Both DMF and MMF demonstrate activation of the Nrf2 pathway, although differentially. 7, In our study, we also found that DMF and MMF mediated mitochondrial biogenesis in an Nrf2-dependent manner via an unknown mechanism, accompanied by enhanced cellular bioenergetics to render neuroprotection. Nrf2 activation by DMF, but not MMF, was associated with depletion of GSH, decreased cell viability, and inhibition of mitochondrial oxygen consumption and glycolysis rates in a dose-dependent manner, whereas MMF increased these activities in vitro.

Automatic matches of the figure's words to Homo sapiens gene names (unchecked): KEAP1, BACH1, MAF
